TMEM91 (Homo sapiens): relations recorded in Comparative Toxicogenomics Database

TMEM91 is affected by 1,2-dichloroethane [PMID 37028497]; 17beta-estradiol [PMID 31614463]; 5-aza-2'-deoxycytidine [PMID 23300844]; Aflatoxin B2 alpha [PMID 30157460]; Lactic Acid [PMID 30851411]; acrylamide [PMID 32763439]; all-trans-retinoic acid [PMID 33167477]; benzo[a]pyrene [PMID 27901495]; benzo[e]pyrene [PMID 30157460]; bisphenol A [PMID 22576693, 32156529]; calcitriol [PMID 26485663]; cisplatin [PMID 23300844]; diuron [PMID 35967413]; methapyrilene [PMID 30157460]; ozone [PMID 35430440]; pioglitazone [PMID 30031879].